# Soticlestat (JAN/USAN/INN)
KEGG drug D11590

[Properties]
  Formula: C23H23N3O2
  Exact mass: 373.1790
  Mol weight: 373.45

[Efficacy]
  Antiepileptic, Cholesterol 24-hydroxylase inhibitor

[Targets]
  CYP46A1

[Classification]
  Target-based classification of drugs > Enzymes > Oxidoreductases (EC1) > Cytochrome P450 > CYP46A1

[Comment]
  Treatment of rare pediatric epilepsies

[Cross-references]
  CAS: 1429505-03-2
  PubChem: 405226457
  PDB-CCD: YBS[PDBj]
